Protein: MBP (myelin basic protein)
Species: Bos taurus
Database: PhosphoSitePlus regulatory sites
Protein type: Cytoskeletal
UniProt: P02687

Modified sites with a known effect (1):
- R106 monomethylation: PPSQGKGrGLSLSRF | domain Myelin_MBP | function: protein conformation | PMID 5128665
